ArsR regulon
Bacillus subtilis subsp. subtilis str. 168, RegPrecise 3

Biological process: Arsenic resistance
Effector: Arsenite; Cadmium, ion (Cd2+); Silver ion, (Ag+)
Regulator family: ArsR
Regulator locus tag: BSU25810
Regulog: ArsR - Bacillales
Regulator type: Transcription factor
Regulation mode: repressor
Size: 4 genes in 2 operons
Method: comparative genomics reconstruction; positions are relative to the first gene's start codon

Regulated operons:
Operon yqcK-arsB-arsC
  Site: ATCAAATTTTTTTGAT at -40 (score 5.7)
  yqcK (BSU25800): Putative lactoylglutathione lyase
  arsB (BSU25790): Arsenite efflux transporter
  arsC (BSU25780): Arsenate reductase (EC 1.20.4.1)
Operon arsR
  Sites: ATCAAAATAAATTGAT at -93 (score 6); ATCAAAAAAAATTGAT at -33 (score 6)
  arsR (BSU25810): Transcriptional repressor of arsenical resistance, ArsR family
